3-Phosphoglycerate (cpd00169) in ModelSEED biochemistry

formula C3H4O7P, charge -3, mass 184.0; SMILES O=C([O-])[C@H](O)COP(=O)([O-])[O-]; InChIKey OSJPPGNTCRNQQC-UWTATZPHSA-K

Synonyms: (2R)-2-hydroxy-3-(phosphonatooxy)propanoate; (2R)-3-phosphoglycerate; 3-P-D-glycerate; 3-Phospho-(R)-glycerate; 3-Phospho-D-glycerate; 3-phospho-(R)-glycerate; 3-phospho-D-glycerate; 3-phospho-D-glyceric acid

KEGG C00197; MetaCyc G3P; ChEBI 58272; BiGG 3pg

Formed in:
- H2O + CO2 + D-Ribulose 1,5-bisphosphate <=> 2 H+ + 2 3-Phosphoglycerate (rxn00018, EC 4.1.1.39)
- H2O + NADP + Glyceraldehyde3-phosphate => NADPH + 2 H+ + 3-Phosphoglycerate (rxn00779, EC 1.2.1.9)
- ATP + Glycerate <=> ADP + H+ + 3-Phosphoglycerate (rxn01102, EC 2.7.1.31)
- H2O + 1,3-Bisphospho-D-glycerate => Phosphate + H+ + 3-Phosphoglycerate (rxn01103, EC 3.6.1.7)
- H2O + DPG <=> Phosphate + 3-Phosphoglycerate (rxn01104, EC 3.1.3.13)
- 2-Phospho-D-glycerate <=> 3-Phosphoglycerate (rxn01106, EC 5.4.2.1, 5.4.2.11)
- H+ + Glucose-1-phosphate + 1,3-Bisphospho-D-glycerate <=> 3-Phosphoglycerate + alpha-D-glucose-1,6-biphosphate (rxn01215, EC 2.7.1.106)
- O2 + D-Ribulose 1,5-bisphosphate => 2 H+ + 3-Phosphoglycerate + 2-Phosphoglycolate (rxn02251, EC 4.1.1.-, 4.1.1.39)
- H+ [outside] + 3-Phosphoglycerate [outside] <=> H+ [inside] + 3-Phosphoglycerate [inside] (rxn05479)
- H2O + Glyceraldehyde3-phosphate + Oxidizedferredoxin <=> 3 H+ + 3-Phosphoglycerate + Reducedferredoxin (rxn07191, EC 1.2.7.5, 1.2.7.6)
- ADP + 1,3-biphosphoglycerate <=> ATP + 3-Phosphoglycerate (rxn11052)
- H2O + Glyceraldehyde3-phosphate + 2 Oxidized-ferredoxins <=> 3 H+ + 3-Phosphoglycerate + 2 Reduced-ferredoxins (rxn17211, EC 1.2.7.6)
- Glyceraldehyde3-phosphate + Oxidized-ferredoxins <=> 3-Phosphoglycerate + Reduced-ferredoxins (rxn20705)
- H2O + NAD + Glyceraldehyde3-phosphate => NADH + 2 H+ + 3-Phosphoglycerate (rxn23850, EC 1.2.1.3)
- Phosphate [inside] + 3-Phosphoglycerate [outside] <=> Phosphate [outside] + 3-Phosphoglycerate [inside] (rxn30451)
- NADP + Glyceraldehyde3-phosphate => NADPH + 3-Phosphoglycerate (rxn30563, EC 1.2.1.9-)
- ADP + H+ + DPG <=> ATP + 3-Phosphoglycerate (rxn30746)
- CO2 + D-Ribulose 1,5-bisphosphate => 2 3-Phosphoglycerate (rxn30767, EC 4.1.1.39)
- 3-Phosphoglycerate [inside] <=> 3-Phosphoglycerate [outside] (rxn31169)
- Glucose-1-phosphate + 1,3-Bisphospho-D-glycerate <=> H+ + 3-Phosphoglycerate + D-glucose-1,6-biphosphate (rxn39305, EC 2.7.1.106)
- H2O + Glyceraldehyde3-phosphate + 2 Oxidizedferredoxin <=> 3 H+ + 3-Phosphoglycerate + 2 Reducedferredoxin (rxn39795)
- H2O + Glyceraldehyde3-phosphate + NAD-P-OR-NOP <=> 2 H+ + 3-Phosphoglycerate + NADH-P-OR-NOP (rxn40491, EC 1.2.1.90)
- DPG + Protein-Histidines <=> H+ + 3-Phosphoglycerate + PTSH-PHOSPHORYLATED (rxn40975)
- 1,3-Bisphospho-D-glycerate + Protein-Histidines <=> 2 H+ + 3-Phosphoglycerate + PTSH-PHOSPHORYLATED (rxn41589)
- H2O + Glyceraldehyde3-phosphate + 2 oxidized [2Fe-2S]-[ferredoxin] <=> 3 H+ + 3-Phosphoglycerate + 2 reduced [2Fe-2S]-[ferredoxin] (rxn49599)
- H2O + 3-oxoisoapionate 4-phosphate => H+ + Glycolate + 3-Phosphoglycerate (rxn54214)
Consumed in:
- H2O + 3-Phosphoglycerate => Phosphate + Glycerate (rxn01099, EC 3.1.3.38)
- ATP + 3-Phosphoglycerate <=> ADP + 1,3-Bisphospho-D-glycerate (rxn01100, EC 2.7.2.3)
- NAD + 3-Phosphoglycerate <=> NADH + H+ + 3-Phosphonooxypyruvate (rxn01101, EC 1.1.1.95)
- GTP + 3-Phosphoglycerate <=> GDP + 1,3-Bisphospho-D-glycerate (rxn01105, EC 2.7.2.10)
- GDP-mannose + 3-Phosphoglycerate <=> GDP + H+ + 2-(alpha-D-Mannosyl)-3-phosphoglycerate (rxn04021, EC 2.4.1.217)
- 3-Phosphoglycerate => 1,3-Bisphospho-D-glycerate (rxn06121, EC 2.7.4.17)
- 3-Phosphoglycerate + Phosphonoformyl-CMP <=> Phosphate + CMP + H+ + Carboxyphosphonoenolpyruvate (rxn15842)
- 3-Phosphoglycerate => D-fructose-1,6-bisphosphate (rxn15965)
- 3-Phosphoglycerate => beta-D-Fructose 1,6-bisphosphate (rxn15966)
- 3-Phosphoglycerate + NDP-glucose <=> NDP + 2-O-(alpha-D-Glucopyranosyl)-3-phospho-D-glycerate (rxn16506, EC 2.4.1.266)
- H2O + 3-Phosphoglycerate + Phosphonoformyl-CMP <=> Phosphate + CMP + H+ + 2-phosphono-formylglycerate (rxn21146)
- 3-Phosphoglycerate + GDP-glucose <=> GDP + H+ + 2-O-(alpha-D-Glucopyranosyl)-3-phospho-D-glycerate (rxn22339, EC 2.4.1.-, 2.4.1.266)
- 3-Phosphoglycerate + UDP-GLUCOSE <=> UDP + H+ + 2-O-(alpha-D-Glucopyranosyl)-3-phospho-D-glycerate (rxn22342, EC 2.4.1.-)
- 3-Phosphoglycerate + NDP-alpha-D-glucoses <=> 2-O-(alpha-D-Glucopyranosyl)-3-phospho-D-glycerate + Nucleoside-Diphosphates (rxn25196, EC 2.4.1.266)
- ATP + 3-Phosphoglycerate <=> ADP + 1,3-diphosphateglycerate (rxn32521, EC 2.7.2.3)
- ATP + 3-Phosphoglycerate <=> ADP + 1,3 Bisphosphoglycerate (rxn33845, EC 2.7.2.3)
- 3-Phosphoglycerate <=> 2-Phosphoglycerate (rxn33847, EC 5.4.2.1)
- UDP-glucose + 3-Phosphoglycerate <=> UDP + H+ + 2-O-(alpha-D-Glucopyranosyl)-3-phospho-D-glycerate (rxn37102, EC 2.4.1.-)
- 3-Phosphoglycerate + ADPglucose <=> ADP + H+ + 2-O-(alpha-D-Glucopyranosyl)-3-phospho-D-glycerate (rxn49997)
- 3-Phosphoglycerate + GDP-D-glucose <=> GDP + H+ + 2-O-(alpha-D-Glucopyranosyl)-3-phospho-D-glycerate (rxn49998)
- GTP + H+ + 3-Phosphoglycerate <=> PPi + 3-[(R)-glyceryl]-diphospho-5'-guanosine (rxn55466)
- NADPH + 2 H+ + 3-Phosphoglycerate + a holo [BryA polyketide synthase] <=> H2O + NADP + Phosphate (rxn57996)